Folate Metabolism in Escherichia coli O127:H6 str. E2348/69
Subsystem of iE2348C_1286, a genome-scale metabolic model of Escherichia coli O127:H6 str. E2348/69. It holds 9 reactions and 10 genes.

1. Glycolaldehyde dehydrogenase (GCALDD), EC 1.2.1.21
   Glycolaldehyde + H2O + Nicotinamide adenine dinucleotide → Glycolate + 2 H+ + Nicotinamide adenine dinucleotide - reduced  (cytosol)
   Genes: E2348C_RS08285

2. Formyltetrahydrofolate deformylase (FTHFD), EC 3.5.1.10
   10-Formyltetrahydrofolate + H2O → Formate + H+ + 5,6,7,8-Tetrahydrofolate  (cytosol)
   Genes: E2348C_RS07235

3. Formate-tetrahydrofolate ligase (FTHFLi), EC 6.3.4.3
   ATP + Formate + 5,6,7,8-Tetrahydrofolate → 10-Formyltetrahydrofolate + ADP + Phosphate  (cytosol)

4. Methenyltetrahydrofolate cyclohydrolase (MTHFC), EC 3.5.4.9, 1.5.1.15
   H2O + 5,10-Methenyltetrahydrofolate ⇌ 10-Formyltetrahydrofolate + H+  (cytosol)
   Genes: E2348C_RS02420

5. Glycine Cleavage System (GLYCL), EC 1.4.4.2, 1.8.1.4, 2.1.2.10
   Glycine + Nicotinamide adenine dinucleotide + 5,6,7,8-Tetrahydrofolate → CO2 + 5,10-Methylenetetrahydrofolate + Nicotinamide adenine dinucleotide - reduced + Ammonium  (cytosol)
   Genes: E2348C_RS16930 and E2348C_RS16925 and gcvT [E2348C_RS16935] and E2348C_RS00615

6. Methylenetetrahydrofolate dehydrogenase (NADP) (MTHFD), EC 1.5.1.5
   5,10-Methylenetetrahydrofolate + Nicotinamide adenine dinucleotide phosphate ⇌ 5,10-Methenyltetrahydrofolate + Nicotinamide adenine dinucleotide phosphate - reduced  (cytosol)
   Genes: E2348C_RS02420

7. Tetrahydrofolate aminomethyltransferase (THFAT), EC 2.1.2.10
   H2O + 5,10-Methenyltetrahydrofolate → 5-Formyltetrahydrofolate + H+  (cytosol)
   Genes: E2348C_RS15145

8. Aminomethyltransferase (FOMETRi), EC 2.1.2.10
   5-Formyltetrahydrofolate + H+ → H2O + 5,10-Methenyltetrahydrofolate  (cytosol)
   Genes: E2348C_RS16965

9. 5,10-methylenetetrahydrofolate reductase (NADH) (MTHFR2), EC 1.5.1.20
   2 H+ + 5,10-Methylenetetrahydrofolate + Nicotinamide adenine dinucleotide - reduced → 5-Methyltetrahydrofolate + Nicotinamide adenine dinucleotide  (cytosol)
   Genes: E2348C_RS22825